Isopentenyl diphosphate biosynthesis via DXP pathway in Yersinia pseudotuberculosis serotype I (strain IP32953)

Class: Isoprenoid biosynthesis

Sub-pathway: isopentenyl diphosphate from 1-deoxy-D-xylulose 5-phosphate
Step 1 of 6: 1-deoxy-D-xylulose 5-phosphate reductoisomerase, gene dxr (YPTB2999), UniProt Q667J3, EC 1.1.1.267
  1-deoxy-D-xylulose 5-phosphate + NADPH + H(+) => 2-C-methyl-D-erythritol 4-phosphate + NADP(+) [RHEA:13717]
  Cofactors: Mg(2+), Mn(2+)
  Evidence for the pathway: by sequence model
Step 2 of 6: 2-C-methyl-D-erythritol 4-phosphate cytidylyltransferase, gene ispD (YPTB0770), UniProt Q66EC3, EC 2.7.7.60
  2-C-methyl-D-erythritol 4-phosphate + CTP + H(+) = 4-CDP-2-C-methyl-D-erythritol + diphosphate [RHEA:13429]
  Evidence for the pathway: by sequence model
Step 3 of 6: 4-diphosphocytidyl-2-C-methyl-D-erythritol kinase, gene ispE (YPTB2002), UniProt Q66AX8, EC 2.7.1.148
  4-CDP-2-C-methyl-D-erythritol + ATP = 4-CDP-2-C-methyl-D-erythritol 2-phosphate + ADP + H(+) [RHEA:18437]
  Function: Catalyzes the phosphorylation of the position 2 hydroxy group of 4-diphosphocytidyl-2C-methyl-D-erythritol.
  Evidence for the pathway: by sequence model
Step 4 of 6: 2-C-methyl-D-erythritol 2,4-cyclodiphosphate synthase, gene ispF (YPTB0771), UniProt Q66EC2, EC 4.6.1.12
  4-CDP-2-C-methyl-D-erythritol 2-phosphate = 2-C-methyl-D-erythritol 2,4-cyclic diphosphate + CMP [RHEA:23864]
  Cofactors: a divalent metal cation
  Evidence for the pathway: by sequence model
Step 5 of 6: 4-hydroxy-3-methylbut-2-en-1-yl diphosphate synthase (flavodoxin), gene ispG (YPTB2841), UniProt Q667Z9, EC 1.17.7.3
  (2E)-4-hydroxy-3-methylbut-2-enyl diphosphate + oxidized [flavodoxin] + H2O + 2 H(+) = 2-C-methyl-D-erythritol 2,4-cyclic diphosphate + reduced [flavodoxin] [RHEA:43604]
  Cofactors: [4Fe-4S] cluster
  Evidence for the pathway: by sequence model
Step 6 of 6: 4-hydroxy-3-methylbut-2-enyl diphosphate reductase, gene ispH (YPTB0620), UniProt Q66ES1, EC 1.17.7.4
  isopentenyl diphosphate + 2 oxidized [2Fe-2S]-[ferredoxin] + H2O = (2E)-4-hydroxy-3-methylbut-2-enyl diphosphate + 2 reduced [2Fe-2S]-[ferredoxin] + 2 H(+) [RHEA:24488]
  dimethylallyl diphosphate + 2 oxidized [2Fe-2S]-[ferredoxin] + H2O = (2E)-4-hydroxy-3-methylbut-2-enyl diphosphate + 2 reduced [2Fe-2S]-[ferredoxin] + 2 H(+) [RHEA:24825]
  Cofactors: [4Fe-4S] cluster
  Function: Catalyzes the conversion of 1-hydroxy-2-methyl-2-(E)-butenyl 4-diphosphate (HMBPP) into a mixture of isopentenyl diphosphate (IPP) and dimethylallyl diphosphate (DMAPP). Acts in the terminal step of the DOXP/MEP pathway for isoprenoid precursor biosynthesis.
  Evidence for the pathway: by sequence model
